beta-D-Gal-(1->4)-[alpha-L-Fuc-(1->3)]-beta-D-GlcNAc-(1->3)-{beta-D-Gal-(1->4)-[alpha-L-Fuc-(1->3)]-alpha-D-GlcNAc-(1->2)}2-[alpha-D,D-Hep-(1->3)]3-alpha-D-Glu-(1->3)-[alpha-D-Glu-(1->6)]3-alpha-D,D-Hep-(1->3)-beta-L-Fuc-(1->3)-alpha-D-GlcNAc-diphospho-ditrans,octacis-undecaprenol (cpd47316) in ModelSEED biochemistry

formula C181H300N4O102P2, charge -2, mass 4226.274; SMILES CC(=O)N[C@H]1[C@H](O[C@H]2[C@@H](O)[C@@H](CO)O[C@@H](O[C@H]3[C@H](O[C@@H]4O[C@@H](C)[C@@H](O)[C@@H](O)[C@@H]4O)[C@@H](NC(C)=O)[C@@H](O[C@H]4[C@H](O[C@H]5[C@H](O[C@@H]6O[C@@H](C)[C@@H](O)[C@@H](O)[C@@H]6O)[C@@H](NC(C)=O)[C@@H](O[C@@H]6[C@@H](O[C@@H]7[C@H](O)[C@@H](O[C@@H]8[C@H](O)[C@@H](O[C@@H]9[C@@H](O)[C@@H](O[C@@H]%10[C@@H](O)[C@@H](OC[C@H]%11O[C@H](OC[C@H]%12O[C@H](O[C@H](CO)[C@H]%13O[C@H](O[C@H]%14[C@H](O)[C@@H](O[C@H]%15[C@H](O)[C@@H](CO)O[C@H](OP(=O)([O-])OP(=O)([O-])OC/C=C(/C)CC/C=C(/C)CC/C=C(/C)CC/C=C(/C)CC/C=C(/C)CC/C=C(/C)CC/C=C(/C)CC/C=C(/C)CC/C=C(\C)CC/C=C(\C)CCC=C(C)C)[C@@H]%15NC(C)=O)O[C@@H](C)[C@H]%14O)[C@@H](O)[C@@H](O)[C@@H]%13O)[C@H](O)[C@@H](O)[C@@H]%12O)[C@H](O)[C@@H](O)[C@@H]%11O)O[C@H](CO)[C@H]%10O)O[C@H](CO)[C@H]9O)O[C@H]([C@H](O)CO)[C@H]8O)O[C@H]([C@H](O)CO)[C@H]7O)O[C@H]([C@H](O)CO)[C@@H](O)[C@@H]6O)O[C@@H]5CO)O[C@H](CO)[C@H](O)[C@@H]4O)O[C@@H]3CO)[C@@H]2O)O[C@H](CO)[C@@H](O[C@@H]2O[C@H](CO)[C@H](O)[C@H](O)[C@H]2O)[C@@H]1O[C@@H]1O[C@@H](C)[C@@H](O)[C@@H](O)[C@@H]1O; InChIKey CJXHQTLMQXZWIY-ZPXJEBACSA-L

MetaCyc CPD2DNV-40

Formed in:
- GDP-beta-L-fucose + beta-D-Gal-(1->4)-beta-D-GlcNAc-(1->3)-{beta-D-Gal-(1->4)-[alpha-L-Fuc-(1->3)]-alpha-D-GlcNAc-(1->2)}2-[alpha-D,D-Hep-(1->3)]3-alpha-D-Glu-(1->3)-[alpha-D-Glu-(1->6)]3-alpha-D,D-Hep-(1->3)-beta-L-Fuc-(1->3)-alpha-D-GlcNAc-diphospho-ditrans,octacis-undecaprenol <=> GDP + H+ + beta-D-Gal-(1->4)-[alpha-L-Fuc-(1->3)]-beta-D-GlcNAc-(1->3)-{beta-D-Gal-(1->4)-[alpha-L-Fuc-(1->3)]-alpha-D-GlcNAc-(1->2)}2-[alpha-D,D-Hep-(1->3)]3-alpha-D-Glu-(1->3)-[alpha-D-Glu-(1->6)]3-alpha-D,D-Hep-(1->3)-beta-L-Fuc-(1->3)-alpha-D-GlcNAc-diphospho-ditrans,octacis-undecaprenol (rxn60601)
Consumed in:
- GDP-beta-L-fucose + beta-D-Gal-(1->4)-[alpha-L-Fuc-(1->3)]-beta-D-GlcNAc-(1->3)-{beta-D-Gal-(1->4)-[alpha-L-Fuc-(1->3)]-alpha-D-GlcNAc-(1->2)}2-[alpha-D,D-Hep-(1->3)]3-alpha-D-Glu-(1->3)-[alpha-D-Glu-(1->6)]3-alpha-D,D-Hep-(1->3)-beta-L-Fuc-(1->3)-alpha-D-GlcNAc-diphospho-ditrans,octacis-undecaprenol <=> GDP + H+ + Helicobacter pylori O-antigen (rxn58388)